SWI/SNF chromatin remodelling complex
Organism: Schizosaccharomyces pombe 972h-
Complex Portal accession: CPX-6362
Also called: SWI/SNF ATP-dependent nucleosome-remodeling complex

An ATP-dependent chromatin remodelling complex which disrupts the nucleosome structure, increases the binding of transcription factors to nucleosomes, mobilizes histone octamers along DNA in cis, transfers histone octamers to different DNA fragments, displaces histone H2A/H2B dimers and generates superhelical torsion in DNA. Binds preferentially to four-way DNA and promotes resection initiation at a DNA double-strand break. Binds to DNA and nucleosomes without any DNA sequence specificity.

Gene Ontology: ATPase-dependent chromatin remodeler activity (GO:0140658); ATPase activity (GO:0016887); chromatin (GO:0000785); double-stranded DNA binding (GO:0003690); regulation of transcription by RNA polymerase II (GO:0006357); SWI/SNF complex (GO:0016514); chromatin remodeling (GO:0006338)

Components:
1. ssr1 (SWI/SNF and RSC complexes subunit ssr1, UniProt O13788)
2. ssr2 (SWI/SNF and RSC complexes subunit ssr2, UniProt O14470)
3. sol1 (SWI/SNF chromatin-remodeling complex subunit sol1, UniProt O74365)
4. snf59 (SWI/SNF global transcription activator complex subunit snf59, UniProt O74792)
5. snf22 (SWI/SNF chromatin-remodeling complex subunit snf22, UniProt O94421)
6. tfg3 (Transcription initiation factor TFIID subunit 14, UniProt O94436)
7. snf5 (SWI/SNF chromatin-remodeling complex subunit snf5, UniProt Q09699)
8. arp42 (SWI/SNF and RSC complexes subunit arp42, UniProt Q09849)
9. ssr3 (SWI/SNF and RSC complexes subunit ssr3, UniProt Q9P7S3)
10. snf30 (SWI/SNF chromatin-remodeling complex subunit snf30, UniProt Q9P7S6)
11. ssr4 (SWI/SNF and RSC complexes subunit ssr4, UniProt Q9P7Y0)
12. arp9 (SWI/SNF and RSC complexes subunit arp9, UniProt Q9UTQ7)

EC: 3.6.4
Evidence: physical interaction evidence used in manual assertion (ECO:0000353); intact:EBI-15715798
References: PMID 18622392